Curated chemical-gene interactions, Comparative Toxicogenomics Database (part 1 of 2)
Organism: Rattus norvegicus

The compound results in increased expression of mRNA:
- Acta2, Smad3, Tgfb1 (PMID 38555046)
- Cyba, Nox4 (PMID 23422569)
- Runx2 (PMID 16813520)

The compound results in increased expression of protein:
- Cdkn1a, Cdkn1b, Glb1 (PMID 22561310)
- Acta2, Tgfb1 (PMID 38555046)

The compound results in decreased expression of mRNA:
- Sirt1, Smad7 (PMID 38555046)
- Col1a1 (PMID 16813520)

The compound results in decreased activity of protein:
- Parp1 (PMID 19288225)
- Sirt1 (PMID 16366736)

The compound results in decreased expression of protein:
- Sirt1 (PMID 22561310)
- Smad7 (PMID 38555046)

The compound results in increased activity of protein:
- Nampt (PMID 33606677)

The compound results in increased phosphorylation of protein:
- Smad3 (PMID 38555046)

Interactions in context:
- [the compound results in decreased activity of SIRT1 protein] inhibits the reaction [Fructose results in increased expression of ACACA mRNA] (PMID 21212096)
- [Alloxan co-treated with the compound] affects the expression of ADIPOQ protein (PMID 26429928)
- Resveratrol inhibits the reaction [[Streptozocin co-treated with the compound] results in decreased expression of ADIPOQ protein] (PMID 21439372)
- [Streptozocin co-treated with the compound] results in decreased expression of ADIPOQ protein (PMID 21439372)
- [the compound results in decreased activity of SIRT1 protein] inhibits the reaction [Resveratrol results in decreased expression of AGTR1 mRNA] (PMID 18420994)
- [the compound results in decreased activity of SIRT1 protein] which results in increased expression of AGTR1 mRNA (PMID 18420994)
- eupafolin inhibits the reaction [[Streptozocin co-treated with the compound] results in decreased phosphorylation of AKT1 protein] (PMID 37566541)
- Quercetin inhibits the reaction [[Streptozocin co-treated with the compound] results in decreased phosphorylation of AKT1 protein] (PMID 37566541)
- [Streptozocin co-treated with the compound] results in decreased phosphorylation of AKT1 protein (PMID 37566541)
- the compound inhibits the reaction [Methylnitrosourea results in increased expression of BAX protein] (PMID 16168987)
- the compound inhibits the reaction [Hydrogen Peroxide results in increased cleavage of CASP3 protein] (PMID 16505238)
- the compound inhibits the reaction [Hydrogen Peroxide results in increased cleavage of CASP9 protein] (PMID 16505238)
- coumarin inhibits the reaction [[the compound co-treated with Streptozocin] results in decreased activity of CAT protein] (PMID 21630391)
- Diosmin inhibits the reaction [[Streptozocin co-treated with the compound] results in decreased activity of CAT protein] (PMID 22056647)
- eupafolin inhibits the reaction [[Streptozocin co-treated with the compound] results in decreased expression of CAT protein] (PMID 37566541)
- Gliclazide inhibits the reaction [[the compound co-treated with Streptozocin] results in decreased activity of CAT protein] (PMID 20307516)
- Gliclazide inhibits the reaction [[Streptozocin co-treated with the compound] results in decreased activity of CAT protein] (PMID 21439372)
- [the compound co-treated with Streptozocin] results in decreased activity of CAT protein (PMID 20307516, 21630391)
- Pioglitazone inhibits the reaction [[Streptozocin co-treated with the compound] results in decreased activity of CAT protein] (PMID 29247773)
- Quercetin inhibits the reaction [[Streptozocin co-treated with the compound] results in decreased expression of CAT protein] (PMID 37566541)
- Resveratrol inhibits the reaction [[the compound co-treated with Streptozocin] results in decreased activity of CAT protein] (PMID 20307516)
- Resveratrol inhibits the reaction [[Streptozocin co-treated with the compound] results in decreased activity of CAT protein] (PMID 21439372, 23677724)
- Saponins inhibits the reaction [[Streptozocin co-treated with the compound] results in decreased activity of CAT protein] (PMID 29247773)
- [Streptozocin co-treated with the compound] results in decreased activity of CAT protein (PMID 21382363, 21439372, 22056647)
- [Streptozocin co-treated with the compound] results in decreased expression of CAT protein (PMID 37566541)
- thymoquinone inhibits the reaction [[Streptozocin co-treated with the compound] results in decreased activity of CAT protein] (PMID 21382363)
- the compound inhibits the reaction [Sirolimus inhibits the reaction [Glucose results in increased expression of CDKN1A protein]] (PMID 22561310)
- the compound inhibits the reaction [Sirolimus inhibits the reaction [Glucose results in increased expression of CDKN1B protein]] (PMID 22561310)
- Clofibrate inhibits the reaction [the compound results in increased expression of CYBA mRNA] (PMID 23422569)
- GW 6471 inhibits the reaction [Resveratrol inhibits the reaction [the compound results in increased expression of CYBA mRNA]] (PMID 23422569)
- Resveratrol inhibits the reaction [the compound results in increased expression of CYBA mRNA] (PMID 23422569)
- the compound inhibits the reaction [Letrozole results in increased expression of CYP17A1 mRNA] (PMID 32298659)
- [Methionine co-treated with Thiamine co-treated with the compound co-treated with alpha-Tocopherol co-treated with Zinc] inhibits the reaction [[Isoniazid co-treated with Rifampin co-treated with Ethambutol co-treated with Pyrazinamide] results in increased expression of CYP2C23 mRNA] (PMID 27919644)
- [Methionine co-treated with Thiamine co-treated with the compound co-treated with alpha-Tocopherol co-treated with Zinc] inhibits the reaction [[Isoniazid co-treated with Rifampin co-treated with Ethambutol co-treated with Pyrazinamide] results in increased activity of CYP2E1 protein] (PMID 27919644)
- [Methionine co-treated with Thiamine co-treated with the compound co-treated with alpha-Tocopherol co-treated with Zinc] inhibits the reaction [[Isoniazid co-treated with Rifampin co-treated with Ethambutol co-treated with Pyrazinamide] results in increased expression of CYP2E1 mRNA] (PMID 27919644)
- [Methionine co-treated with Thiamine co-treated with the compound co-treated with alpha-Tocopherol co-treated with Zinc] inhibits the reaction [[Isoniazid co-treated with Rifampin co-treated with Ethambutol co-treated with Pyrazinamide] results in increased expression of CYP3A2 mRNA] (PMID 27919644)
- the compound inhibits the reaction [Methylnitrosourea results in increased expression of FOS protein] (PMID 16168987)
- the compound inhibits the reaction [Dexamethasone results in decreased acetylation of FOXO1 protein] (PMID 20181797)
- the compound inhibits the reaction [FOXO1 protein binds to SIRT1 protein] (PMID 20181797)
- Resveratrol inhibits the reaction [[Streptozocin co-treated with the compound] affects the activity of G6PD protein] (PMID 19059388)
- [Streptozocin co-treated with the compound] affects the activity of G6PD protein (PMID 19059388)
- Sitagliptin Phosphate inhibits the reaction [[Streptozocin co-treated with the compound] results in decreased expression of GCG mRNA] (PMID 23466488)
- [Streptozocin co-treated with the compound] results in decreased expression of GCG mRNA (PMID 23466488)
- Gliclazide inhibits the reaction [[Streptozocin co-treated with the compound] results in decreased expression of GCLC mRNA] (PMID 21439372)
- Gliclazide inhibits the reaction [[Streptozocin co-treated with the compound] results in decreased expression of GCLC protein] (PMID 21439372)
- Resveratrol inhibits the reaction [[Streptozocin co-treated with the compound] results in decreased expression of GCLC mRNA] (PMID 21439372)
- Resveratrol inhibits the reaction [[Streptozocin co-treated with the compound] results in decreased expression of GCLC protein] (PMID 21439372)
- [Streptozocin co-treated with the compound] results in decreased expression of GCLC mRNA (PMID 21439372)
- [Streptozocin co-treated with the compound] results in decreased expression of GCLC protein (PMID 21439372)
- the compound inhibits the reaction [Sirolimus inhibits the reaction [Glucose results in increased expression of GLB1 protein]] (PMID 22561310)
- Gliclazide inhibits the reaction [[Streptozocin co-treated with the compound] results in decreased activity of GLO1 protein] (PMID 21439372)
- Resveratrol inhibits the reaction [[Streptozocin co-treated with the compound] results in decreased activity of GLO1 protein] (PMID 21439372)
- [Streptozocin co-treated with the compound] results in decreased activity of GLO1 protein (PMID 21439372)
- [Resveratrol co-treated with the compound] inhibits the reaction [[Aflatoxin B1 co-treated with Ethanol] results in increased expression of GPT protein] (PMID 32894639)
- Gliclazide inhibits the reaction [[the compound co-treated with Streptozocin] results in decreased activity of GSR protein] (PMID 20307516)
- Gliclazide inhibits the reaction [[Streptozocin co-treated with the compound] results in decreased activity of GSR protein] (PMID 21439372)
- [the compound co-treated with Resveratrol] inhibits the reaction [[Ethanol co-treated with Aflatoxin B1] results in decreased expression of GSR protein] (PMID 32894639)
- [the compound co-treated with Streptozocin] results in decreased activity of GSR protein (PMID 20307516)
- Resveratrol inhibits the reaction [[the compound co-treated with Streptozocin] results in decreased activity of GSR protein] (PMID 20307516)
- Resveratrol inhibits the reaction [[Streptozocin co-treated with the compound] results in decreased activity of GSR protein] (PMID 21439372)
- [Streptozocin co-treated with the compound] results in decreased activity of GSR protein (PMID 21439372)
- Gliclazide inhibits the reaction [[Streptozocin co-treated with the compound] results in decreased expression of GSTM3 mRNA] (PMID 21439372)
- Resveratrol inhibits the reaction [[Streptozocin co-treated with the compound] results in decreased expression of GSTM3 mRNA] (PMID 21439372)
- [Streptozocin co-treated with the compound] results in decreased expression of GSTM3 mRNA (PMID 21439372)
- [the compound co-treated with Resveratrol] inhibits the reaction [[Ethanol co-treated with Aflatoxin B1] results in increased expression of GSTP1 protein] (PMID 32894639)
- Resveratrol inhibits the reaction [[Streptozocin co-treated with the compound] affects the activity of GYS2 protein] (PMID 19059388)
- [Streptozocin co-treated with the compound] affects the activity of GYS2 protein (PMID 19059388)
- coumarin inhibits the reaction [[Streptozocin co-treated with the compound] results in increased glycosylation of HBA1 protein] (PMID 19647726)
- [Streptozocin co-treated with the compound] results in increased glycosylation of HBA1 protein (PMID 19647726)
- Chlorogenic Acid results in decreased susceptibility to [[Streptozocin co-treated with the compound] results in increased activity of HMGCR protein] (PMID 20696151)
- [the compound results in decreased activity of SIRT1 protein] inhibits the reaction [Fructose results in increased expression of HMGCR mRNA] (PMID 21212096)
- [Streptozocin co-treated with the compound] results in increased activity of HMGCR protein (PMID 20696151)
- [tetrahydrocurcumin co-treated with Chlorogenic Acid] results in decreased susceptibility to [[Streptozocin co-treated with the compound] results in increased activity of HMGCR protein] (PMID 20696151)
- tetrahydrocurcumin results in decreased susceptibility to [[Streptozocin co-treated with the compound] results in increased activity of HMGCR protein] (PMID 20696151)
- Gliclazide inhibits the reaction [[Streptozocin co-treated with the compound] results in decreased expression of HMOX1 protein] (PMID 21439372)
- Resveratrol inhibits the reaction [[Streptozocin co-treated with the compound] results in decreased expression of HMOX1 protein] (PMID 21439372)
- [Streptozocin co-treated with the compound] results in decreased expression of HMOX1 protein (PMID 21439372)
- [Streptozocin co-treated with the compound co-treated with ENV-2 compound] results in decreased expression of IL18 mRNA (PMID 28322830)
- Gliclazide inhibits the reaction [[the compound co-treated with Streptozocin] results in increased expression of IL1B protein] (PMID 20307516)
- Gliclazide inhibits the reaction [[Streptozocin co-treated with the compound] results in increased expression of IL1B protein] (PMID 21439372)
- [the compound co-treated with Streptozocin] results in increased expression of IL1B protein (PMID 20307516)
- Resveratrol inhibits the reaction [[the compound co-treated with Streptozocin] results in increased expression of IL1B protein] (PMID 20307516)
- Resveratrol inhibits the reaction [[Streptozocin co-treated with the compound] results in increased expression of IL1B protein] (PMID 21439372)
- [Streptozocin co-treated with the compound co-treated with ENV-2 compound] results in decreased expression of IL1B mRNA (PMID 28322830)
- [Streptozocin co-treated with the compound] results in increased expression of IL1B protein (PMID 21439372)
- Gliclazide inhibits the reaction [[the compound co-treated with Streptozocin] results in increased expression of IL6 protein] (PMID 20307516)
- Gliclazide inhibits the reaction [[Streptozocin co-treated with the compound] results in increased expression of IL6 protein] (PMID 21439372)
- [the compound co-treated with Streptozocin] results in increased expression of IL6 protein (PMID 20307516)
- Resveratrol inhibits the reaction [[the compound co-treated with Streptozocin] results in increased expression of IL6 protein] (PMID 20307516)
- Resveratrol inhibits the reaction [[Streptozocin co-treated with the compound] results in increased expression of IL6 protein] (PMID 21439372)
- [Streptozocin co-treated with the compound] results in increased expression of IL6 protein (PMID 21439372)
- coumarin inhibits the reaction [[the compound co-treated with Streptozocin] results in decreased expression of INS1 protein] (PMID 21630391)
- coumarin inhibits the reaction [[Streptozocin co-treated with the compound] results in increased expression of INS1 protein] (PMID 19647726)
- eupafolin inhibits the reaction [[Streptozocin co-treated with the compound] results in increased expression of INS1 protein] (PMID 37566541)
- [the compound co-treated with Streptozocin] results in decreased expression of INS1 protein (PMID 21630391)
- the compound inhibits the reaction [Glucose results in increased expression of INS1 protein] (PMID 16366736)
- Quercetin inhibits the reaction [[Streptozocin co-treated with the compound] results in increased expression of INS1 protein] (PMID 37566541)
- Resveratrol inhibits the reaction [[Streptozocin co-treated with the compound] results in decreased expression of INS1 protein] (PMID 25999625)
- [Streptozocin co-treated with the compound] results in decreased expression of INS1 protein (PMID 21382363, 25999625)
- [Streptozocin co-treated with the compound] results in decreased secretion of INS1 protein (PMID 21382363)
- [Streptozocin co-treated with the compound] results in increased expression of INS1 protein (PMID 19647726, 37566541)
- thymoquinone inhibits the reaction [[Streptozocin co-treated with the compound] results in decreased expression of INS1 protein] (PMID 21382363)
- thymoquinone inhibits the reaction [[Streptozocin co-treated with the compound] results in decreased secretion of INS1 protein] (PMID 21382363)
- eupafolin inhibits the reaction [[Streptozocin co-treated with the compound] results in decreased expression of INSR protein] (PMID 37566541)
- Quercetin inhibits the reaction [[Streptozocin co-treated with the compound] results in decreased expression of INSR protein] (PMID 37566541)
- [Streptozocin co-treated with the compound] results in decreased expression of INSR protein (PMID 37566541)
- eupafolin inhibits the reaction [[Streptozocin co-treated with the compound] results in decreased expression of IRS2 protein] (PMID 37566541)
- Quercetin inhibits the reaction [[Streptozocin co-treated with the compound] results in decreased expression of IRS2 protein] (PMID 37566541)
- [Streptozocin co-treated with the compound] results in decreased expression of IRS2 protein (PMID 37566541)
- the compound inhibits the reaction [Methylnitrosourea results in increased expression of JUN protein] (PMID 16168987)
- the compound inhibits the reaction [Methylnitrosourea results in increased phosphorylation of JUN protein] (PMID 16168987)
- Gliclazide inhibits the reaction [[Streptozocin co-treated with the compound] results in increased expression of KEAP1 mRNA] (PMID 21439372)
- Gliclazide inhibits the reaction [[Streptozocin co-treated with the compound] results in increased expression of KEAP1 protein] (PMID 21439372)
- Resveratrol inhibits the reaction [[Streptozocin co-treated with the compound] results in increased expression of KEAP1 mRNA] (PMID 21439372)
- Resveratrol inhibits the reaction [[Streptozocin co-treated with the compound] results in increased expression of KEAP1 protein] (PMID 21439372)
- [Streptozocin co-treated with the compound] results in increased expression of KEAP1 mRNA (PMID 21439372)
- [Streptozocin co-treated with the compound] results in increased expression of KEAP1 protein (PMID 21439372)
- [Streptozocin co-treated with the compound] promotes the reaction [Dronabinol results in increased expression of KLF4 mRNA] (PMID 31081965)
- Chlorogenic Acid results in decreased susceptibility to [[Streptozocin co-treated with the compound] results in decreased activity of LCAT protein] (PMID 20696151)
- [Streptozocin co-treated with the compound] results in decreased activity of LCAT protein (PMID 20696151)
- [tetrahydrocurcumin co-treated with Chlorogenic Acid] results in decreased susceptibility to [[Streptozocin co-treated with the compound] results in decreased activity of LCAT protein] (PMID 20696151)
- tetrahydrocurcumin results in decreased susceptibility to [[Streptozocin co-treated with the compound] results in decreased activity of LCAT protein] (PMID 20696151)
- the compound inhibits the reaction [Letrozole results in increased secretion of LHB protein] (PMID 32298659)
- Chlorogenic Acid results in decreased susceptibility to [[Streptozocin co-treated with the compound] results in decreased activity of LPL protein] (PMID 20696151)
- [Streptozocin co-treated with the compound] results in decreased activity of LPL protein (PMID 20696151)
- [tetrahydrocurcumin co-treated with Chlorogenic Acid] results in decreased susceptibility to [[Streptozocin co-treated with the compound] results in decreased activity of LPL protein] (PMID 20696151)
- tetrahydrocurcumin results in decreased susceptibility to [[Streptozocin co-treated with the compound] results in decreased activity of LPL protein] (PMID 20696151)
- the compound inhibits the reaction [Methylnitrosourea results in increased phosphorylation of MAPK8 protein] (PMID 16168987)
- the compound inhibits the reaction [Letrozole results in increased expression of NAMPT mRNA] (PMID 32298659)
- the compound inhibits the reaction [Resveratrol results in increased expression of NDUFA1 mRNA] (PMID 23891692)
- the compound inhibits the reaction [Resveratrol results in increased expression of NDUFA13 mRNA] (PMID 23891692)
- the compound inhibits the reaction [Resveratrol results in increased expression of NDUFA13 protein] (PMID 23891692)
- the compound inhibits the reaction [Resveratrol results in increased expression of NDUFA2 mRNA] (PMID 23891692)
- Gliclazide inhibits the reaction [[Streptozocin co-treated with the compound] results in decreased expression of NFE2L2 mRNA] (PMID 21439372)
- Gliclazide inhibits the reaction [[Streptozocin co-treated with the compound] results in decreased expression of NFE2L2 protein] (PMID 21439372)
- Resveratrol inhibits the reaction [[Streptozocin co-treated with the compound] results in decreased expression of NFE2L2 mRNA] (PMID 21439372)
- Resveratrol inhibits the reaction [[Streptozocin co-treated with the compound] results in decreased expression of NFE2L2 protein] (PMID 21439372)
- [Streptozocin co-treated with the compound] results in decreased expression of NFE2L2 mRNA (PMID 21439372)
- [Streptozocin co-treated with the compound] results in decreased expression of NFE2L2 protein (PMID 21439372)
- [Resveratrol co-treated with the compound] inhibits the reaction [[Aflatoxin B1 co-treated with Ethanol] results in increased expression of NFKB1 mRNA] (PMID 32894639)
- GW 6471 inhibits the reaction [Resveratrol inhibits the reaction [the compound results in increased expression of NOX4 mRNA]] (PMID 23422569)
- Resveratrol inhibits the reaction [the compound results in increased expression of NOX4 mRNA] (PMID 23422569)
- the compound inhibits the reaction [Excitatory Amino Acid Agonists results in decreased expression of PARP1 protein] (PMID 19288225)
- the compound inhibits the reaction [Excitatory Amino Acid Agonists results in increased activity of PARP1 protein] (PMID 19288225)
- the compound inhibits the reaction [Methylnitrosourea results in increased activity of PARP1 protein] (PMID 16168987)
- the compound inhibits the reaction [Dexamethasone results in increased expression of PDK4 protein] (PMID 20181797)
- the compound inhibits the reaction [Dexamethasone results in increased phosphorylation of PDP1 protein] (PMID 20181797)
- eupafolin inhibits the reaction [[Streptozocin co-treated with the compound] results in decreased expression of PPARG protein] (PMID 37566541)
- Quercetin inhibits the reaction [[Streptozocin co-treated with the compound] results in decreased expression of PPARG protein] (PMID 37566541)
- [Streptozocin co-treated with the compound] results in decreased expression of PPARG protein (PMID 37566541)
- [the compound results in decreased activity of SIRT1 protein] which results in increased acetylation of PPARGC1A protein (PMID 23422569)
- Resveratrol inhibits the reaction [[Streptozocin co-treated with the compound] affects the activity of PYGL protein] (PMID 19059388)
- [Streptozocin co-treated with the compound] affects the activity of PYGL protein (PMID 19059388)
- Gliclazide inhibits the reaction [[the compound co-treated with Streptozocin] results in increased expression of RELA protein] (PMID 20307516)
- Gliclazide inhibits the reaction [[Streptozocin co-treated with the compound] results in increased expression of RELA protein] (PMID 21439372)
- [the compound co-treated with Streptozocin] results in increased expression of RELA protein (PMID 20307516)
- the compound inhibits the reaction [AICA ribonucleotide inhibits the reaction [Palmitic Acid results in increased phosphorylation of RELA protein]] (PMID 25108154)
- the compound inhibits the reaction [Metformin inhibits the reaction [Palmitic Acid results in increased phosphorylation of RELA protein]] (PMID 25108154)
- the compound inhibits the reaction [Resveratrol inhibits the reaction [Palmitic Acid results in increased phosphorylation of RELA protein]] (PMID 25108154)
- the compound inhibits the reaction [Salicylic Acid inhibits the reaction [Palmitic Acid results in increased phosphorylation of RELA protein]] (PMID 25108154)
- Resveratrol inhibits the reaction [[the compound co-treated with Streptozocin] results in increased expression of RELA protein] (PMID 20307516)
- Resveratrol inhibits the reaction [[Streptozocin co-treated with the compound] results in increased activity of RELA protein] (PMID 23406761)
- Resveratrol inhibits the reaction [[Streptozocin co-treated with the compound] results in increased expression of RELA protein] (PMID 21439372)
- [Streptozocin co-treated with the compound] results in increased activity of RELA protein (PMID 23406761)
- [Streptozocin co-treated with the compound] results in increased expression of RELA protein (PMID 21439372)
- [the compound co-treated with Resveratrol] promotes the reaction [[Ethanol co-treated with Aflatoxin B1] results in increased expression of SIRT1 mRNA] (PMID 32894639)
- the compound inhibits the reaction [Excitatory Amino Acid Agonists results in decreased expression of and results in decreased activity of SIRT1 protein] (PMID 19288225)
- the compound inhibits the reaction [Resveratrol promotes the reaction [Pilocarpine results in increased expression of SIRT1 protein]] (PMID 23211629)
- the compound inhibits the reaction [Resveratrol results in increased expression of SIRT1 mRNA] (PMID 23891692)
- the compound inhibits the reaction [Resveratrol results in increased expression of SIRT1 protein] (PMID 23891692)
- the compound inhibits the reaction [SIRT1 protein results in decreased abundance of NAD] (PMID 19288225)
- [the compound results in decreased activity of SIRT1 protein] inhibits the reaction [Fructose results in increased abundance of Cholesterol] (PMID 21212096)
- [the compound results in decreased activity of SIRT1 protein] inhibits the reaction [Fructose results in increased abundance of Glucose] (PMID 21212096)
- [the compound results in decreased activity of SIRT1 protein] which results in decreased susceptibility to AICA ribonucleotide (PMID 25108154)
- [the compound results in decreased activity of SIRT1 protein] which results in decreased susceptibility to Fructose (PMID 21212096)
- [the compound results in decreased activity of SIRT1 protein] which results in decreased susceptibility to Metformin (PMID 25108154)
- [the compound results in decreased activity of SIRT1 protein] which results in decreased susceptibility to Resveratrol (PMID 25108154)
- [the compound results in decreased activity of SIRT1 protein] which results in decreased susceptibility to Salicylic Acid (PMID 25108154)
- [Resveratrol co-treated with the compound] promotes the reaction [[Ethanol co-treated with Aflatoxin B1] results in increased expression of SIRT1 protein] (PMID 32894639)

Compound: Niacinamide (MeSH D009536)
